probable oxidoreductase (PA0840)

Organism: Pseudomonas aeruginosa PAO1
Location: Cytoplasmic
General function: oxidation-reduction process
Specific function: catalytic activity, FMN binding, oxidoreductase activity

Gene Ontology:
Function: catalytic activity; FMN binding; oxidoreductase activity
Process: oxidation-reduction process